Reaction: PMF [side 1] + (S)-malate [side 1] + (R)-lactate [side 2] + Na(+) [side 2] = PMF [side 2] + (S)-malate [side 2] + (R)-lactate [side 1] + Na(+) [side 1]
Mass and charge balanced. Transport between compartments.
Compounds:
- PMF (MNXM01; mnx:PMF), H, charge 1, SMILES [H+]
- (S)-malate (MNXM1107192; chebi:15589), C4H4O5, charge -2, SMILES O=C([O-])C[C@H](O)C(=O)[O-]
- (R)-lactate (MNXM1371362; chebi:16004), C3H5O3, charge -1, SMILES C[C@@H](O)C(=O)[O-]
- Na(+) (MNXM27; chebi:29101), Na, charge 1, SMILES [Na+]

The same reaction in each source database:
- ModelSEED: H+ [inside] + L-Malate [inside] + D-Lactate [outside] + Na+ [outside] = H+ [outside] + L-Malate [outside] + D-Lactate [inside] + Na+ [inside]
- VMH: h [cytosol] + L-malate [cytosol] + Sodium [extracellular] + D-lactate [extracellular] => h [extracellular] + L-malate [extracellular] + Sodium [cytosol] + D-lactate [cytosol]
- VMH: h [cytosol] + L-malate [cytosol] + Sodium [periplasm] + D-lactate [periplasm] => h [periplasm] + Sodium [cytosol] + D-lactate [cytosol] + L-malate [periplasm]

Names: Na+ lactate / malate H+ antiporter

Source identifiers: ModelSEED rxn05208, VMH MALLACDt, VMH MALLACDtpp
MetaNetX MNXR134810
